Linking Nutrients to Growth through a Positive Feedback Loop
Linking Nutrients to Growth through a Positive Feedback Loop. Rebecca A.S. Palu, et al. Dev Cell. 2015 Nov 9;35(3):265-266. PMC4847452, F1

Circulating Dilps, in conjunction with dietary amino acids, promote Dilp6 production by surface glial cells. This ligand activates InR on the surface of cholinergic neurons, in close proximity to both the glia and the IPCs. IIS within cholinergic neurons leads to Jeb secretion, which activates the Alk receptor on IPCs. Downstream activation of the PI3K/AKT signaling pathway leads to phosphorylation and nuclear exclusion of Foxo. In the absence of IIS, nuclear Foxo negatively regulates the Ey and Dac transcription factors to suppress dilp5 expression. IPC-derived Dilps are secreted into the hemolymph via projections to the circulatory system (represented by the open arrow), completing the positive feedback loop.
